Left side:
- (6S)-5-formyl-5,6,7,8-tetrahydrofolate [(6S)-5-formyltetrahydrofolate(2−)] (outside): CHEBI:57457; formula C20H21N7O7, charge -2; SMILES Nc1nc2c(c(=O)[nH]1)N(C=O)[C@@H](CNc1ccc(C(=O)N[C@@H](CCC(=O)[O-])C(=O)[O-])cc1)CN2
- 5-amino-1-(5-phospho-beta-D-ribosyl)imidazole-4-carboxamide [5-amino-1-(5-phospho-D-ribosyl)imidazole-4-carboxamide(2−)] (inside): CHEBI:58475; formula C9H13N4O8P, charge -2; SMILES NC(=O)c1ncn([C@@H]2O[C@H](COP(=O)([O-])[O-])[C@@H](O)[C@H]2O)c1N
Right side:
- (6S)-5-formyl-5,6,7,8-tetrahydrofolate [(6S)-5-formyltetrahydrofolate(2−)] (inside): CHEBI:57457; formula C20H21N7O7, charge -2; SMILES Nc1nc2c(c(=O)[nH]1)N(C=O)[C@@H](CNc1ccc(C(=O)N[C@@H](CCC(=O)[O-])C(=O)[O-])cc1)CN2
- 5-amino-1-(5-phospho-beta-D-ribosyl)imidazole-4-carboxamide [5-amino-1-(5-phospho-D-ribosyl)imidazole-4-carboxamide(2−)] (outside): CHEBI:58475; formula C9H13N4O8P, charge -2; SMILES NC(=O)c1ncn([C@@H]2O[C@H](COP(=O)([O-])[O-])[C@@H](O)[C@H]2O)c1N
Reaction SMILES (left to right): [H]C(=O)N1C2=C(N=C(N)NC2=O)NC[C@@H]1CNC1=CC=C(C(=O)N[C@@H](CCC(=O)[O-])C(=O)[O-])C=C1.[H][C@]1(COP(=O)([O-])[O-])O[C@@]([H])(N2C=NC(C(N)=O)=C2N)[C@H](O)[C@@H]1O>>[H]C(=O)N1C2=C(N=C(N)NC2=O)NC[C@@H]1CNC1=CC=C(C(=O)N[C@@H](CCC(=O)[O-])C(=O)[O-])C=C1.[H][C@]1(COP(=O)([O-])[O-])O[C@@]([H])(N2C=NC(C(N)=O)=C2N)[C@H](O)[C@@H]1O
Status: approved, transport across a membrane, chemically balanced.

Literature: PMID:22554803

These participants make up RHEA:60472: (6S)-5-formyl-5,6,7,8-tetrahydrofolate(out) + 5-amino-1-(5-phospho-beta-D-ribosyl)imidazole-4-carboxamide(in) = (6S)-5-formyl-5,6,7,8-tetrahydrofolate(in) + 5-amino-1-(5-phospho-beta-D-ribosyl)imidazole-4-carboxamide(out)
